Regulator: 9-(1-anilinoethyl)-7-methyl-2-(4-morpholinyl)-4-pyrido[1,2-a]pyrimidinone
Type: chemical
Organism: Homo sapiens
Identifier: CHEBI:91428

Targets:
- 9-(1-anilinoethyl)-7-methyl-2-(4-morpholinyl)-4-pyrido[1,2-a]pyrimidinone (chemical) down-regulates PIK3CB by chemical inhibition. Other